Organism: Homo sapiens

Complexes listed under this subunit:
- [this subunit] x2 [PDB; PDB:5y15, PDB:5y16]

Subunit: DUSP28